Pathway figure: Osteopontin (OPN) stimulated monocyte chemoattractant protein 1 (MCP-1) production and migration of monocytes
Paper: Regulatory Roles of Osteopontin in Production of Monocyte-Origin MCP-1. Liying Shi, et al. Cell Transplant. 2018 Aug;27(8):1185-1194. PMC6434466, Fig. 7
Candidate Homo sapiens genes, from OCR of the figure and alias matching: LBP, CD14, TLR4, MYD88, TRAF6, IK

Caption: Proposed mechanism of osteopontin (OPN) stimulated monocyte chemoattractant protein 1 (MCP-1) production and migration of monocytes. OPN could directly stimulate MCP-1 production and migration of monocytes through the activation of integrin β1-c-Jun NH2-terminal kinase/p38 pathway, then lead to the recruitment of inflammatory cells and the formation of the inflammatory microenvironment. This has been highlighted as an important factor responsible for the sensitivity of inflammatory diseases to therapies and prognosis of patients.
